EC 1.14.18.1: tyrosinase (BRENDA) (part 21 of 21)
Reaction: 2 L-dopa + O2 = 2 dopaquinone + 2 H2O

Kaya, E.D.; Bagci, O. Purification and biochemical characterization of polyphenol oxidase extracted from Kirmizi Kismis grape (Vitis vinifera L.) (2021), J. Food Biochem., 45, e13627.
Organisms: Vitis vinifera
Protein: cultivar Kirmizi Kismis
Substrates and products: 4-methylcatechol + O2 -> ?; catechol + O2 -> 1,2-benzoquinone + H2O; no activity with L-tyrosine; phenol + O2 -> ?
Inhibitors (-): Al3+ (48.74% residual activity at 1 mM, 11.61% residual activity at 10 mM); ascorbic acid (strongest inhibitory impact, competitive inhibition); benzoic acid (competitive inhibition); Citric acid (noncompetitive inhibition); Cu2+ (49.84% residual activity at 1 mM, 0.94% residual activity at 10 mM); K+ (50.23% residual activity at 1 mM, 43.95% residual activity at 10 mM); Mg2+ (53.53% residual activity at 1 mM, 34.06% residual activity at 10 mM); Na+ (44.19% residual activity at 1 mM, 49.45% residual activity at 10 mM); Sodium metabisulfite (noncompetitive inhibition)
Ki: 0.0021 mM for ascorbic acid (at pH 5.0 and 30°C); 0.525 mM for Citric acid (at pH 5.0 and 30°C); 0.847 mM for benzoic acid (at pH 5.0 and 30°C); 27.573 mM for Sodium metabisulfite (at pH 5.0 and 30°C)
IC50: 0.0086 mM for ascorbic acid (at pH 5.0 and 30°C); 0.286 mM for Citric acid (at pH 5.0 and 30°C); 7.75 mM for benzoic acid (at pH 5.0 and 30°C); 27.3 mM for Sodium metabisulfite (at pH 5.0 and 30°C)
KM: 4.8 mM for 4-methylcatechol (at pH 5.0 and 30°C); 18.33 mM for catechol (at pH 5.0 and 30°C)
Source tissue: fruit
Subunits: x * 38100, SDS-PAGE
pH optimum: 5 (in the presence of 4-methyl catechol substrate)
Temperature optimum: 30 °C (in the presence of 4-methylcatechol substrate)
pH stability: 7 (67.91% of the enzyme activity is maintained even after 96 h at pH 7.0)
Thermal stability: 60 °C (the enzyme maintains its activity at 20°C for 1 h. At 0-60°C, the enzyme activity decreases sharply in the first 15 min, but no significant difference is observed in the following 15 min periods. After 1 h, the enzyme maintains almost all of its activity at 20°C, but the enzyme quickly loses 60% of its activity in the first 15 min at 60°C)
Purification: acetone precipitation, Sepharose-4B-L-tyrosine p-aminobenzoic acid column chromatography, and Superdex 200 gel filtration
Names used: polyphenol oxidase; PPO